Drug: Gas gangrene antitoxin, equine (JAN)
KEGG drug D05187
Also called: Gas gangrene antitoxin, pentavalent; Freeze-dried gas gangrene antitoxin, equine (TN)

## Efficacy
  Antitoxin

## Classification
  Therapeutic category of drugs in Japan > 6  Agents against pathologic organisms and parasites > 63  Biological preparations > 633  Antitoxins, anti-leptospiral sera > 6331  Antitoxins

## Comment
  Therapeutic category: 6331
  Product: D05187<JP>

## Cross-references
  PubChem: 17398252
